A KEGG ortholog group

Pathways:
* Viral life cycle - HIV-1 (map03250)

Name of this ortholog: negative elongation factor E
KEGG ortholog K15182
Symbol: RDBP, NELFE

Genes in model organisms:
* Homo sapiens (human): NELFE
* Mus musculus (house mouse): Nelfe
* Drosophila melanogaster (fruit fly): Nelf-E
* Rattus norvegicus (rat): Nelfe
